A compound

Properties:
- Formula: C9H16O2
- Exact mass: 156.1150
- Mol weight: 156.22

Pathways:
- Pathways in cancer (map05200)
- Hepatocellular carcinoma (map05225)

Networks:
- KEAP1-NRF2 signaling (cancer) (nt06226)
- Hepatocellular carcinoma (nt06263)
- Parkinson disease (nt06463)

The compound described above: 4-Hydroxynonenal
KEGG compound C21642
Also called: 4-Hydroxy-2-nonenal; 4-HNE

Cross-references:
- PubChem: 346930781
